amezinium
Rattus norvegicus, Comparative Toxicogenomics Database, MeSH C027784

Effects on cell and tissue processes:
- amezinium results in increased regulation of blood pressure, in Arteries (PMID 7197970)
- Phentolamine inhibits the reaction [amezinium results in increased regulation of blood pressure], in Arteries (PMID 7197970)
- amezinium results in increased regulation of heart rate, in Heart (PMID 7197970)
- Propranolol inhibits the reaction [amezinium results in increased regulation of heart rate], in Heart (PMID 7197970)
